Ortholog: AP-3 complex subunit beta
KEGG ortholog K12397
Symbol: AP3B

[Pathways]
- Lysosome (map04142)

[Diseases]
- Hermansky-Pudlak syndrome (H00166)
- Early infantile epileptic encephalopathy (H00606)

[Functional classification]
- KEGG Orthology (KO) > Brite Hierarchies > Protein families: genetic information processing > Membrane trafficking
- Membrane trafficking > Endosome - Lysosome transport > Others > AP-3 complex
- Membrane trafficking > Endosome - Golgi transport > Others > AP-3 complex

[Genes in model organisms]
- Homo sapiens (human): AP3B2, AP3B1
- Mus musculus (house mouse): Ap3b1, Ap3b2
- Drosophila melanogaster (fruit fly): rb
- Caenorhabditis elegans (nematode): apb-3
- Saccharomyces cerevisiae (budding yeast): APL6
- Arabidopsis thaliana (thale cress): PAT2
- Rattus norvegicus (rat): Ap3b2, Ap3b1
- Danio rerio (zebrafish): ap3b2, ap3b1a
- Schizosaccharomyces pombe (fission yeast): apl6
- Oryza sativa japonica (Japanese rice): 4326400

[References]
- Boehm M and Bonifacino JS. Adaptins: the final recount. Mol Biol Cell 12:2907-20 (2001) doi:10.1091/mbc.12.10.2907
